Caption: Sugar pathway in Cucumis melo demonstrating different routes of sucrose accumulation. UDPglc – Uracil diphosphate glucose; Fruc6P – fructose-6-phosphate; Glc6P – glucose-6-phosphate; Glc1P – glucose-1-phosphate; Gal1P – galactose-1-phosphate; UDP-gal – Uracil diphosphate galactose . Adapted from Chayut et al. (2015) and Dai et al. (2011) [, ]. In (A) UDPglc substrate for synthesis of trehalose (B) UDPglc substrate for synthesis of sucrose
Paper: Transcriptome profiling of non-climacteric ‘yellow’ melon during ripening: insights on sugar metabolism. Michelle Orane Schemberger, et al. BMC Genomics. 2020;21:262. PMC7106763, F1
Pathway figure: Sugar pathway in Cucumis melo demonstrating different routes of sucrose accumulation
